arabinan degradation locus of Bifidobacterium longum (PUL0295)
============================================================

Experimentally studied polysaccharide utilization locus (dbCAN-PUL).
Substrate: arabinan
Direction: degradation
Organism: Bifidobacterium longum
Genome: NZ_PJEF01000016.1, 18122-45020
Loci: APC1462_RS10100-APC1462_RS10145 (APC1462_1894-APC1462_1901)
Evidence: gene trait matching exercise
PMID: 29310579
CAZyme families: GH43_22,GH43_22|GH43_26,GH43_22|GH43_34,GH43_27
Paper: Gene-trait matching across the Bifidobacterium longum pan-genome reveals considerable diversity in carbohydrate catabolism among human infant strains. 29310579, BMC Genomics. 2018 Jan 8;19(1):33. doi: 10.1186/s12864-017-4388-9.

BACKGROUND: Bifidobacterium longum is a common member of the human gut microbiota and is frequently present at high numbers in the gut microbiota of humans throughout life, thus indicative of a close symbiotic host-microbe relationship. Different mechanisms may be responsible for the high competitiveness of this taxon in its human host to allow stable establishment in the complex and dynamic intestinal microbiota environment. The objective of this study was to assess the genetic and metabolic diversity in a set of 20 B. longum strains, most of which had previously been isolated from infants, by performing whole genome sequencing and comparative analysis, and to analyse their carbohydrate utilization abilities using a gene-trait matching approach. RESULTS: We analysed their pan-genome and their phylogenetic relatedness. All strains clustered in the B. longum ssp. longum phylogenetic subgroup, except for one individual strain which was found to cluster in the B. longum ssp. suis phylogenetic group. The examined strains exhibit genomic diversity, while they also varied in their sugar utilization profiles. This allowed us to perform a gene-trait matching exercise enabling the identification of five gene clusters involved in the utilization of xylo-oligosaccharides, arabinan, arabinoxylan, galactan and fucosyllactose, the latter of which is an abundant human milk oligosaccharide (HMO). CONCLUSIONS: The results showed high diversity in terms of genes and predicted glycosyl-hydrolases, as well as the ability to metabolize a large range of sugars. Moreover, we corroborate the capability of B. longum ssp. longum to metabolise HMOs. Ultimately, their intraspecific genomic diversity and the ability to consume a wide assortment of carbohydrates, ranging from plant-derived carbohydrates to HMOs, may provide an explanation for the competitive advantage and persistence of B. longum in the human gut microbiome.

Genes in order:

APC1462_RS10100, 1-1482 (+): transporter, TC 2.A.3.1.3
APC1462_RS10105, 1488-1730 (-): hypothetical protein
APC1462_RS10110, 1747-2946 (+): IS110 family transposase
APC1462_RS10115, 3127-8121 (-): CAZyme, GH43_22 + GH43_34
APC1462_RS10120, 8248-14250 (-): CAZyme, GH43_22 + GH43_26
APC1462_RS10125, 15138-18878 (-): CAZyme, GH43_27
APC1462_RS10130, 19122-22415 (-): CAZyme, GH43_22
APC1462_RS10135, 22762-25959 (-): CAZyme, GH43_22
APC1462_RS10145, 26294-26899 (-): transporter, TC 9.B.28.1.3